Category: Cone photoreceptors
Organism: Homo sapiens
Source: UniProt tissue, tissue

Members (7):
ARL3, GUCA1A, MAK, RP2, TBCC, TTLL5, ZBED4